Automatic matches of the figure's words to Homo sapiens gene names (unchecked): PTX3, AR, FRS2, GRB2, CTNNB1, C6, MTOR, TSC2, CCND1, CDK6, CDK4, CDK2

Caption: Fibroblast growth factor-FGF receptor (FGF-FGFR) and cyclin D-cyclin-dependent kinase (CDK)4/6 pathways in breast cancer. The molecular components of these signaling pathway and their connections are indicated, together with the available inhibitors that target FGF, FGFR, or CDK4/6.
Paper: Targeting Aberrant FGFR Signaling to Overcome CDK4/6 Inhibitor Resistance in Breast Cancer. Navid Sobhani, et al. Cells. 2021 Feb;10(2):293. PMC7912842, Figure 1
Pathway figure: Fibroblast growth factor-FGF receptor (FGF-FGFR) and cyclin D-cyclin-dependent kinase (CDK)4/6 pathways in breast cancer
